Defining the pathway to insulin-like growth factor system targeting in cancer
PMC2934757

Text mining of the figure suggests these Homo sapiens genes: IGF1, IGF2, IGF1R, IGF2R, GRB2, IRS1
